L-valine biosynthesis in Neisseria meningitidis serogroup C (strain 053442)

Class: Amino-acid biosynthesis

Sub-pathway: L-valine from pyruvate
Step 2 of 4: Ketol-acid reductoisomerase (NADP(+)), gene ilvC (NMCC_1477), UniProt A9M177, EC 1.1.1.86
  (2R)-2,3-dihydroxy-3-methylbutanoate + NADP(+) = (2S)-2-acetolactate + NADPH + H(+) [RHEA:22068]
  (2R,3R)-2,3-dihydroxy-3-methylpentanoate + NADP(+) = (S)-2-ethyl-2-hydroxy-3-oxobutanoate + NADPH + H(+) [RHEA:13493]
  Cofactors: Mg(2+)
  Function: Involved in the biosynthesis of branched-chain amino acids (BCAA). Catalyzes an alkyl-migration followed by a ketol-acid reduction of (S)-2-acetolactate (S2AL) to yield (R)-2,3-dihydroxy-isovalerate. In the isomerase reaction, S2AL is rearranged via a Mg-dependent methyl migration to produce 3-hydroxy-3-methyl-2-ketobutyrate (HMKB). In the reductase reaction, this 2-ketoacid undergoes a metal-dependent reduction by NADPH to yield (R)-2,3-dihydroxy-isovalerate.
  Evidence for the pathway: by sequence model
